PRKAA2: innate immunity interactions
Curated in InnateDB. Organism: Homo sapiens.

- AES interacts with PRKAA2 (physical association). two hybrid, PMID 25416956
- Phosphorylation of TRIP6 by PRKAA2 (phosphorylation; TRIP6 as enzyme target, PRKAA2 as enzyme). in-gel kinase assay, PMID 16624523
- TRIP6 physically interacts with PRKAA2 (physical interaction). two hybrid, PMID 16624523; anti tag coimmunoprecipitation, embryonic kidney cell line, PMID 16624523; two hybrid, PMID 19616115